OR7D2 (Homo sapiens): relations recorded in Comparative Toxicogenomics Database
Gene-to-gene relations here were derived automatically, often by joining two papers through a shared chemical. They need not mean that one gene acts on the other.

OR7D2 is affected by 2,3,7,8-tetrachlorodibenzodioxine [PMID 21998131]; CGP 52608 [PMID 28238834]; aristolochic acid A [PMID 33212167]; benzo[a]pyrene [PMID 27901495]; bisphenol A [PMID 31715268]; crocidolite asbestos [PMID 17331233]; valproic acid [PMID 23179753, 28001369].
OR7D2 is in a complex with RORA.